Reaction: H2O2 + 3,4-Dimethoxyphenol <-> 2 H2O + Oxidized donor (SABIO-RK)

Armoracia rusticana: peroxidase (EC 1.11.1.7), PRXC1B (P15232), PRXC1C (P15233). Source: Kinetic characterization of phenol and aniline derivates as substrates of peroxidase (PMID 15493874).
  H2O2 + 3,4-Dimethoxyphenol => Oxidized donor + H2O; pH 7; Km(H2O2) 0.000108 ± 1.2e-05 M, rate const. 1.2e+04 ± 7000 s^-1, rate const. 2170 ± 121 s^-1, concentration(unknown compound) 1e-10 to 1e-09 M, rate const. 1.3e+06 ± 1e+05 M^-1 s^-1, kcat 1800 ± 140 s^-1, Km(3,4-Dimethoxyphenol) 0.0014 ± 0.0002 M, rate const. 1.7e+07 ± 1.4e+06 M^-1 s^-1